Tetrahydrofolate interconversion in Pseudomonas paraeruginosa (strain DSM 24068 / PA7) (Pseudomonas aeruginosa (strain PA7))

Class: One-carbon metabolism

Member: Bifunctional protein FolD, gene folD (PSPA7_3507), UniProt A6V726, EC 1.5.1.5, 3.5.4.9
  (6R)-5,10-methylene-5,6,7,8-tetrahydrofolate + NADP(+) = (6R)-5,10-methenyltetrahydrofolate + NADPH [RHEA:22812]
  (6R)-5,10-methenyltetrahydrofolate + H2O = (6R)-10-formyltetrahydrofolate + H(+) [RHEA:23700]
  Evidence for the pathway: by sequence model
